# Substituted beta-amino acid
KEGG compound C03806

## Reactions
  beta-Lactam + H2O <=> Substituted beta-amino acid (R03743, EC 3.5.2.6)

## Comment
  Generic compound in reaction hierarchy

## Cross-references
  PubChem: 6555
